EC 1.14.14.17: squalene monooxygenase (BRENDA) (part 3 of 3)

Kim, Y.S.; Cho, J.H.; Park, S.; Han, J.Y.; Back, K.; Choi, Y.E. Gene regulation patterns in triterpene biosynthetic pathway driven by overexpression of squalene synthase and methyl jasmonate elicitation in Bupleurum falcatum (2011), Planta, 233, 343-355.
Organisms: Bupleurum falcatum
Natural substrates and products: squalene + AH2 + O2 -> (S)-squalene-2,3-epoxide + A + H2O
Cofactors: NADPH
Expression: up-regulated (overexpression of the squalene synthase 1 gene in the sense orientation increases the mRNA accumulation of downstream genes such as squalene epoxidase. Methyl jasmonate treatment of wild type roots enhances the expression of the enzyme)
Source tissue: root
Names used: squalene epoxidase

Garaiova, M.; Zambojova, V.; Simova, Z.; Griac, P.; Hapala, I. Squalene epoxidase as a target for manipulation of squalene levels in the yeast Saccharomyces cerevisiae (2014), FEMS Yeast Res., 14, 310-323.
Organisms: Saccharomyces cerevisiae, Saccharomyces cerevisiae BY4741
Cofactors: NADPH [Saccharomyces cerevisiae]
Inhibitors (-): terbinafine [Saccharomyces cerevisiae]
Application: biotechnology (genetic manipulation of the ERG1 gene is a promising tool for increasing squalene production in yeast) [Saccharomyces cerevisiae]
Names used: Erg1p [Saccharomyces cerevisiae]; squalene epoxidase [Saccharomyces cerevisiae]

Stevenson, J.; Luu, W.; Kristiana, I.; Brown, A.J. Squalene mono-oxygenase, a key enzyme in cholesterol synthesis, is stabilized by unsaturated fatty acids (2014), Biochem. J., 461, 435-442.
Organisms: Homo sapiens
Natural substrates and products: squalene + [reduced NADPH-hemoprotein reductase] + O2 -> (3S)-2,3-epoxy-2,3-dihydrosqualene + [oxidized NADPH-hemoprotein reductase] + H2O
Cofactors: FAD
Stability: Treatment with 0.1-0.2 mM unsaturated fatty acids such as oleate, but not saturated fatty acids, increases protein levels of the enzyme at the post-translational level
Cloning: expressed in HEK-293 cells
Names used: squalene mono-oxygenase

Howe, V.; Chua, N.K.; Stevenson, J.; Brown, A.J. The regulatory domain of squalene monooxygenase contains a re-entrant loop and senses cholesterol via a conformational change (2015), J. Biol. Chem., 290, 27533-27544.
Organisms: Homo sapiens
Natural substrates and products: squalene + [reduced NADPH-hemoprotein reductase] + O2 -> (3S)-2,3-epoxy-2,3-dihydrosqualene + [oxidized NADPH-hemoprotein reductase] + H2O
Cofactors: FAD
Localisation: endoplasmic reticulum; membrane (integral membrane protein)
Cloning: expressed in CHO-7 and HEK-293 cells

Drozdikova, E.; Garaiova, M.; Csaky, Z.; Obernauerova, M.; Hapala, I. Production of squalene by lactose-fermenting yeast Kluyveromyces lactis with reduced squalene epoxidase activity (2015), Lett. Appl. Microbiol., 61, 77-84.
Organisms: Kluyveromyces lactis
Natural substrates and products: squalene + [reduced NADPH-hemoprotein reductase] + O2 -> (3S)-2,3-epoxy-2,3-dihydrosqualene + [oxidized NADPH-hemoprotein reductase] + H2O
Inhibitors (-): terbinafine (specific inhibitor)
Names used: squalene epoxidase

Laranjeira, S.; Amorim-Silva, V.; Esteban, A.; Arro, M.; Ferrer, A.; Tavares, R.M.; Botella, M.A.; Rosado, A.; Azevedo, H. Arabidopsis squalene epoxidase 3 (SQE3) complements SQE1 and is important for embryo development and bulk squalene epoxidase activity (2015), Mol. Plant, 8, 1090-1102.
Organisms: Arabidopsis thaliana
Natural substrates and products: squalene + [reduced NADPH-hemoprotein reductase] + O2 -> (3S)-2,3-epoxy-2,3-dihydrosqualene + [oxidized NADPH-hemoprotein reductase] + H2O
Inhibitors (-): terbinafine
IC50: 0.0009 mM for terbinafine (pH and temperature not specified in the publication)
Function: metabolism (the isoform SQE3 is able to complement isoform SQE1 function); physiological function (the enzyme is important for embryo development and bulk squalene epoxidase activity)
Localisation: endoplasmic reticulum
Source tissue: leaf; root; shoot
Names used: SQE3 (isoform); squalene epoxidase 3 (isoform)

Chugh, A.; Ray, A.; Gupta, J.B. Squalene epoxidase as hypocholesterolemic drug target revisited (2003), Prog. Lipid Res., 42, 37-50.
Organisms: Rattus norvegicus, Sus scrofa
Natural substrates and products: squalene + [reduced NADPH-hemoprotein reductase] + O2 -> (3S)-2,3-epoxy-2,3-dihydrosqualene + [oxidized NADPH-hemoprotein reductase] + H2O [Rattus norvegicus, Sus scrofa]
Cofactors: FAD [Rattus norvegicus, Sus scrofa]; NADPH [Rattus norvegicus, Sus scrofa]
Inhibitors (-): (-)-epigallocatechin-3-O-gallate [Rattus norvegicus, Sus scrofa]; dodecyl gallate [Rattus norvegicus, Sus scrofa]; FR 194738 [Rattus norvegicus, Sus scrofa]; NB-598 (i.e. E-N-ethyl-N-(6,6-dimethyl-2-hepten-4-ynyl)-3-[(3,3'-bisthiophen-5-yl)methoxy]benzene-methanamine hydrochloride, potent competitive inhibitor) [Rattus norvegicus, Sus scrofa]; Pharma Project 4501 [Rattus norvegicus]; tellurium (non-competitive inhibitor) [Rattus norvegicus, Sus scrofa]; tris norsqualene alcohol [Rattus norvegicus, Sus scrofa]; tris norsqualene cyclopropylamine [Rattus norvegicus, Sus scrofa]
Ki: 0.002 mM for tris norsqualene cyclopropylamine (pH and temperature not specified in the publication) [Sus scrofa]; 0.004 mM for tris norsqualene alcohol (pH and temperature not specified in the publication) [Sus scrofa]
IC50: 0.0000044 mM for NB-598 (pH and temperature not specified in the publication) [Rattus norvegicus]; 0.0000098 mM for FR 194738 (pH and temperature not specified in the publication) [Sus scrofa]; 0.000061 mM for dodecyl gallate (pH and temperature not specified in the publication) [Sus scrofa]
Function: malfunction (squalene epoxidase inhibition may be responsible for dermatitis and neuropathy) [Rattus norvegicus, Sus scrofa]; metabolism (the enzyme plays a pivotal role in the maintenance of cholesterol homeostasis) [Rattus norvegicus, Sus scrofa]
Localisation: microsome [Rattus norvegicus, Sus scrofa]
Source tissue: liver [Rattus norvegicus, Sus scrofa]
Subunits: x * 64000, SDS-PAGE [Rattus norvegicus, Sus scrofa]
Molecular weight: 64000 Da (x * 64000, SDS-PAGE) [Rattus norvegicus, Sus scrofa]
Names used: squalene epoxidase [Rattus norvegicus, Sus scrofa]; squalene mono-oxygenase [Rattus norvegicus, Sus scrofa]

Sui, Z.; Zhou, J.; Cheng, Z.; Lu, P. Squalene epoxidase (SQLE) promotes the growth and migration of the hepatocellular carcinoma cells (2015), Tumour Biol., 36, 6173-6179.
Organisms: Homo sapiens
Function: malfunction (enzyme downregulation inhibits the tumorigenicity of hepatocellular carcinoma cells in vitro and in vivo); physiological function (squalene epoxidase promotes the growth and migration of the hepatocellular carcinoma cells)
Expression: up-regulated (enzyme expression is upregulated in hepatocellular carcinoma tissues)
Localisation: endoplasmic reticulum
Source tissue: BEL-7404 cell; HEP-3B cell; Hep-G2 cell; liver; MHCC-97 cell
Names used: SQLE; squalene epoxidase

Zare, B.; Sepehrizadeh, Z.; Faramarzi, M.; Soltany-Rezaee-Rad, M.; Rezaie, S.; Shahverdi, A. Antifungal activity of biogenic tellurium nanoparticles against Candida albicans and its effects on squalene monooxygenase gene expression (2014), Biotechnol. Appl. Biochem., 61, 395-400 .
Organisms: Candida albicans, Candida albicans ATCC14053
Inhibitors (-): tellurium nanoparticle (tellurium nanoparticles inhibit the squalene monooxygenase enzyme, and, as a result, can cause an increase in the expression level of the ERG1 gene) [Candida albicans]

Zhang, D.H.; Jiang, L.X.; Li, N.; Yu, X.; Zhao, P.; Li, T.; Xu, J.W. Overexpression of the squalene epoxidase gene alone and in combination with the 3-hydroxy-3-methylglutaryl coenzyme A gene increases ganoderic acid production in Ganoderma lingzhi (2017), J. Agric. Food Chem., 65, 4683-4690 .
Organisms: Ganoderma lucidum
Protein: A0A1Y0JYI5
Function: physiological function (squalene epoxidase overexpression upregulates lanosterol synthase gene expression in the biosynthetic pathway and stimulates ganoderic acid accumulation)
Cloning: expression in Ganoderma lucidum
Application: synthesis (simultaneous overexpression of squalene epoxidase and 3-hydroxy-3-methylglutaryl coenzyme A enhances individual ganoderic acid production. The overexpressing strain produces maximum ganoderic acid-T, ganoderic acid-S, ganoderic acid-Mk, and ganoderic acid-Me contents of 90.4, 35.9, 6.2, and 61.8 microg/100 mg dry weight, respectively)
Names used: squalene epoxidase

Chua, N.K.; Howe, V.; Jatana, N.; Thukral, L.; Brown, A.J. A conserved degron containing an amphipathic helix regulates the cholesterol-mediated turnover of human squalene monooxygenase, a rate-limiting enzyme in cholesterol synthesis (2017), J. Biol. Chem., 292, 19959-19973 .
Organisms: Homo sapiens
Protein: SQLE (Q9UNR6)
Function: metabolism (enzyme undergoes cholesterol-dependent proteasomal degradation when cholesterol is in excess. The amphipathic helix within the first 100 amino acids of squalene monooxygenase attaches reversibly to the ER membrane depending on cholesterol levels. With excess, the helix is ejected and unravels, exposing a hydrophobic patch, which then serves as a degradation signal)
Variants: F35A/S37A/L65A/I69A (mutant displays blunted cholesterol regulation); L42A (mutant displays blunted cholesterol regulation); a 12-residue region (residues Gln-62ΒLeu-73), is required for cholesterol-mediated turnover; S43A (mutant displays normal cholesterol regulation); V41A (mutant displays normal cholesterol regulation)
Cloning: expression in CHO-7 cell
Names used: Erg1

Ma, C.; Jiang, N.; Deng, M.; Chen, J.; Yang, S.; Long, G.; Zhang, G. Cloning and characterization of three squalene epoxidase genes in Panax vietnamensis var. fuscidicus, a rare medicinal plant with high content of ocotillol-type ginsenosides (2016), Pak. J. Bot., 48, 2453-2465 .
Organisms: Panax vietnamensis var. fuscidiscus
Protein: A0A076VA95, A0A076VCG0 (A0A076VA95: isoform SE1; A0A076VCG0: isoform SE3)
Function: physiological function (isoform SE1 may participate in the epoxidation reaction to form 2,3-oxidosqualene); physiological function (isoform SE3 may participate in the epoxidation reaction to form 2,3-oxidosqualene)
Expression: up-regulated (expression is weakly induced by methyl jasmonate); up-regulated (in presence of methyl jasmonate, expression of SE3 is increased at 3h, and decreases at 6h, then increases reaching a high expression level at 24h)
Source tissue: leaf (moderate expression); leaf (highest abundance of transcripts); transcripts are found in all tissues examined; root (weak expression level); stem (high expression level); stem (highest abundance of transcripts)
Names used: SE1; SE3

Guo, H.; Li, R.; Liu, S.; Zhao, N.; Han, S.; Lu, M.; Liu, X.; Xia, X. Molecular characterization, expression, and regulation of Gynostemma pentaphyllum squalene epoxidase gene 1 (2016), Plant Physiol. Biochem., 109, 230-239 .
Organisms: Gynostemma pentaphyllum
Expression: up-regulated (methyl jasmonate treatment upregulates SE1 expression in both the young and mature leaves. Maximum upregulation in response to 50 microM methyljasmonate but not to 100 microM)
Source tissue: leaf (signal is significantly stronger in young leaves than in mature leaves)
Subunits: x * 57700, calculated
pI: 9.2 (calculated)
Cloning: expression in Escherichia coli

Uchida, H.; Sumimoto, K.; Ferriols, V.M.; Imou, K.; Saga, K.; Furuhashi, K.; Matsunaga, S.; Okada, S. Isolation and characterization of two squalene epoxidase genes from Botryococcus braunii, race B (2015), PLoS ONE, 10, e0122649 .
Organisms: Botryococcus braunii
Protein: A0A0E4B8N8, A0A0E4FJ73 (A0A0E4B8N8: isoform SQE-II; A0A0E4FJ73: isoform SQE-I)
Function: physiological function (introduction of the SQE-I gene into Saccharomyces cerevisiae erg1 mutants results in the complementation of ergosterol auxotrophy)
Expression: the relative expression level of SQE-I is almost constant throughout the culture period; the relative expression level of SQE-II increases 3.5fold from the early stage to the middle phase of a culture period of 42 days
Names used: SQE-I; SQE-II; squalene 2,3-epoxidase

Zhang, M.; Wang, S.; Yin, J.; Li, C.; Zhan, Y.; Xiao, J.; Liang, T.; Li, X. Molecular cloning and promoter analysis of squalene synthase and squalene epoxidase genes from Betula platyphylla (2016), Protoplasma, 253, 1347-1363 .
Organisms: Betula platyphylla
Protein: A0A0K0VH94
Substrates and products: squalene + AH2 + O2 -> (S)-squalene-2,3-epoxide + A + H2O
Expression: no induction in presence of abscisic acid; up-regulated (enhanced expression following stimulation with ethephon and methyl jasmonate)
Source tissue: leaf (high expression level, constitutive expression); root (constitutive exprerssion); stem (constitutive exprerssion)
Subunits: x * 57110, calculated
pI: 8.8 (calculated)

Brown, D.N.; Caffa, I.; Cirmena, G.; Piras, D.; Garuti, A.; Gallo, M.; Alberti, S.; Nencioni, A.; Ballestrero, A.; Zoppoli, G. Squalene epoxidase is a bona fide oncogene by amplification with clinical relevance in breast cancer (2016), Sci. Rep., 6, 19435 .
Organisms: Homo sapiens
Protein: SQLE (Q9UNR6)
Application: medicine (breast, ovarian, and colorectal cancers show the highest copy number-driven gene expression among 8783 cases from 22 cancer types, with breast camcer presenting the strongest one. Squalene epoxidase overexpression is more prevalent in aggressive breast cancer, and is an independent prognostic factor of unfavorable outcome. Squalene epoxidase inhibition results in a copy-dosage correlated decrease in cell viability, and in a noticeable increase in replication time, only in lines with detectable Squalene epoxidase transcript)
Names used: Erg1; SQLE

Ha, J.; Kwon, S.; Hwang, J.H.; Park, D.H.; Kim, T.W.; Kang, D.G.; Yu, G.E.; Park, H.C.; An, S.M.; Kim, C.W. Squalene epoxidase plays a critical role in determining pig meat quality by regulating adipogenesis, myogenesis, and ROS scavengers (2017), Sci. Rep., 7, 16740 .
Organisms: Sus scrofa
Protein: SQLE (A7L861)
Function: physiological function (rates of myogenesis and adipogenesis induced in C2C12 cells and 3T3-L1 cells, respectively, are decreased by squalene epoxidase knockdown. The expression of myogenic marker genes (Myog, Myod, and Myh4) and adipogenic marker genes (Pparg, Cebpa, and Adipoq) is substantially downregulated in cells transfected with squalene epoxidase siRNA. mRNA expression levels of ROS scavengers, which affect meat quality by altering protein oxidation processes, are significantly downregulated by squalene epoxidase knockdown)
Variants: identification of single nucleotide polymorphism c.2565 G>T in Berkshire pigs. Homozygous GG pigs express more squalene epoxidase mRNA than GT heterozygous and TT homozygous pigs in longissimus dorsi tissue. The single nucleotide polymorphism is associated with several meat quality traits including backfat thickness, carcass weight, meat colour (yellowness), fat composition, and water-holding capacity
Application: nutrition (expression of myogenic marker genes (Myog, Myod, and Myh4) and adipogenic marker genes (Pparg, Cebpa, and Adipoq) is substantially downregulated in cells transfected with squalene epoxidase siRNA. mRNA expression levels of ROS scavengers, which affect meat quality by altering protein oxidation processes, are significantly downregulated by squalene epoxidase knockdown)

Zhang, H.Y.; Li, H.M.; Yu, Z.; Yu, X.Y.; Guo, K. Expression and significance of squalene epoxidase in squamous lung cancerous tissues and pericarcinoma tissues (2014), Thorac. Cancer, 5, 275-280 .
Organisms: Homo sapiens
Protein: SQLE (Q9UNR6)
Source tissue: carcinoma cell; lung
Application: medicine (expression of squalene epoxidase mRNA and protein in lung squamous cancerous tissues is significantly higher than in pericarcinoma tissues. The positive expression rate of squalene epoxidase mRNA is not associated with gender, age, smoking, or tumor size but closely correlated with poor differentiation, clinical stages, and lymphatic metastasis. The expression of mRNA is negatively associated with overall survival rate)

Unland, K.; Puetter, K.M.; Vorwerk, K.; van Deenen, N.; Twyman, R.M.; Pruefer, D.; Schulze Gronover, C. Functional characterization of squalene synthase and squalene epoxidase in Taraxacum koksaghyz (2018), Plant Direct, 2, e00063 .
Organisms: Taraxacum kok-saghyz
Protein: A0A3G1SVN6, A0A3G1SVN9, A0A3G1SVP8, A0A3G1SVQ2
Function: metabolism (the enzyme catalyzes a key steps in the biosynthesis of cyclic terpenoids)
Expression: down-regulated (expression analysis reveals the coregulation of squalene synthase TkSQS1 and squalene epoxidase TkSQE1, along with a downstream gene in the triterpene biosynthesis pathway encoding the oxidosqualene cyclase TkOSC1); up-regulated (expression analysis reveals the coregulation of squalene synthase TkSQS1 and squalene epoxidase TkSQE1, along with a downstream gene in the triterpene biosynthesis pathway encoding the oxidosqualene cyclase TkOSC1)
Localisation: endoplasmic reticulum (squalene synthase TkSQS1 and squalene epoxidase TkSQE1 proteins colocalize in the endoplasmic reticulum membrane)
Source tissue: latex (latex-predominant isoform)
Molecular weight: 56399 Da (squalene epoxidase TkSQE2, calculated from sequence); 56550 Da (squalene epoxidase TkSQE4, calculated from sequence); 58080 Da (squalene epoxidase TkSQE1, calculated from sequence); 68107 Da (squalene epoxidase TkSQE3, calculated from sequence)
pI: 8.81 (squalene epoxidase TkSQE1, calculated from sequence); 8.88 (squalene epoxidase TkSQE4, calculated from sequence); 8.93 (squalene epoxidase TkSQE2, calculated from sequence); 9.39 (squalene epoxidase TkSQE3, calculated from sequence)
Names used: TkSQE1; TkSQE2; TkSQE3; TkSQE4